One subsystem of iAB_RBC_283, a genome-scale metabolic model of Homo sapiens: 8 reactions and 17 genes.

- ATP + D-Mannose → ADP + H+ + D-Mannose 6-phosphate in the cytosol. Hexokinase (D-mannose:ATP) (EC 2.7.1.1, 2.7.1.7), encoded by HK1 or HK1 or HK1 or HK1 or HK1 or HK3 or Flj22761_AT1 or HK2.
- D-Mannose 6-phosphate ⇌ D-Fructose 6-phosphate in the cytosol. Mannose-6-phosphate isomerase (EC 5.3.1.8), encoded by MPI.
- ATP + D-Fructose 6-phosphate → ADP + D Fructose 2 6 bisphosphate + H+ in the cytosol. 6 phosphofructo 2 kinase (EC 2.7.1.105), encoded by PFKFB1 or PFKFB4 or PFKFB3 or PFKFB2.
- D Fructose 2 6 bisphosphate + H2O → D-Fructose 6-phosphate + Phosphate in the cytosol. Fructose 2 6 bisphosphate 2 phosphatase (EC 3.1.3.46), encoded by PFKFB4 or PFKFB1 or PFKFB3 or PFKFB2 or FBP2 or FBP1.
- D-Mannose 1-phosphate ⇌ D-Mannose 6-phosphate in the cytosol. Phosphomannomutase (EC 5.4.2.8), encoded by PGM2 or PMM2.
- D-Glucose + H+ + Nicotinamide adenine dinucleotide phosphate - reduced → Nicotinamide adenine dinucleotide phosphate + D-Sorbitol in the cytosol. D sorbitol reductase (EC 1.1.1.72, 1.1.1.19, 1.1.1.21, 1.1.1.2), encoded by AKR7A2 or AKR1A1 or AKR1A1 or AKR1B1.
- Nicotinamide adenine dinucleotide + D-Sorbitol → D-Fructose + H+ + Nicotinamide adenine dinucleotide - reduced in the cytosol. D sorbitol dehydrogenase  D fructose producing (EC 1.1.1.14, 1.1.1.15), encoded by SORD.
- ATP + D-Fructose → ADP + D-Fructose 6-phosphate + H+ in the cytosol. Hexokinase (D-fructose:ATP) (EC 2.7.1.1, 2.7.1.4), encoded by HK1 or HK3 or HK1 or HK1 or HK2 or HK1 or Flj22761_AT1 or HK1.

Genes: PFKFB4, PFKFB1, PFKFB3, PFKFB2, FBP2, FBP1, HK1, HK3, Flj22761_AT1, HK2, MPI, PGM2, PMM2, SORD, AKR7A2, AKR1A1, AKR1B1

Subsystem: Fructose and Mannose Metabolism